Organism: Homo sapiens
Source: CORUM
Cell line: HeLa cells
Purification: coimmunoprecipitation; far western blotting; confocal microscopy
Reference: PMID 19648179

Subunits (6):
- CTIF (cap binding complex dependent translation initiation factor): CBP80/20-dependent translation initiation factor
- EIF3B (eukaryotic translation initiation factor 3 subunit B): Eukaryotic translation initiation factor 3 subunit B
- EIF4A3 (eukaryotic translation initiation factor 4A3): Eukaryotic initiation factor 4A-III
- NCBP1 (nuclear cap binding protein subunit 1): Nuclear cap-binding protein subunit 1
- NCBP2 (nuclear cap binding protein subunit 2): Nuclear cap-binding protein subunit 2
- UPF3B (UPF3B regulator of nonsense mediated mRNA decay): Regulator of nonsense transcripts 3B

Complex: CBP80/20- dependent translation complex
CTIF interacts directly via its MIF4G domain with CBP80, is part of the CBP80/20-dependent translation initiation complex, and is complexed with eIF3 and eIF4AIII. Endogenous CBP80, eIF3b, and NMD factor Upf3X copurified with endogenous CTIF. Depletion of endogenous CTIF from an in vitro translation system selectively blocks the translation of CBP80-bound mRNAs, while addition of purified CTIF restores it.
Synonyms: CT initiation complex
Functions: translation initiation factor activity; perinuclear region of cytoplasm; translation initiation complex
